Ligand: BTK
Organism: Homo sapiens
Protein name: Tyrosine-protein kinase BTK

Receptors in cell-cell communication lists:
EPOR (Erythropoietin receptor): listed by Cellinker (via LIANA)
JAK2 (Tyrosine-protein kinase JAK2): listed by Cellinker (via LIANA)
TNFRSF10A (Tumor necrosis factor receptor superfamily member 10A): listed by Cellinker (via LIANA)